Pathway figure: Runx3 regulates iron metabolism via modulation of BMP signalling
Paper: Runx3 regulates iron metabolism via modulation of BMP signalling. Hyun‐Yi Kim, et al. Cell Prolif. 2021 Dec;54(12):e13138. PMC8666273, F5
Possible Homo sapiens genes, matched automatically to the figure's text: RUNX3, BMP6, HAMP
Possible Mus musculus genes, matched automatically to the figure's text: Runx3, Bmp6, Hamp

Caption: A schematic diagram of iron‐induced BMP6 expression via Runx3 and the consequent regulation of hepcidin. The increasing body iron stimulates the production of BMP6, which binds to a complex of type I and II BMP receptors on the plasma membrane of hepatocytes., This leads to the phosphorylation of SMAD1, 5 and 8 in the cytoplasm, which allows the binding of SMAD4. The entire complex is then translocated into the nucleus where it binds to BMP responsive elements in the hepcidin promoter, stimulating transcription. However, the regulation mechanism of BMP6 by iron stimuli has not yet been revealed. Here, we showed that Runx3 KO or KD in mouse primary hepatocytes, human hepatocytes and human hepatocellular carcinoma decreased BMP6 expression and inhibited the BMP‐Smad pathway in human hepatocytes. Therefore, Runx3 regulates iron metabolism of the liver via modulation of BMP signalling
